# SMPD3 (sphingomyelin phosphodiesterase 3)

Organism: Homo sapiens
Source: PhosphoSitePlus regulatory sites

Modified sites with a known effect (2):
- K103 ubiquitylation: IYSRLEDkGLAGGAA | function: protein degradation | PMID 36261549
- S209 phosphorylation: GSIKRTAsVEYKGDG | function: protein stabilization | note: phosphorylation of SMPD3 S208 inhibits degradation of  K103-mediated degradation of SMPD3 | PMID 36261549

Protein type: EC 3.1.4.12; Lipid Metabolism - sphingolipid; Membrane protein, integral; Phospholipase
UniProt: Q9NY59
